DDA1: innate immunity interactions
Curated in InnateDB. Organism: Homo sapiens.

CUL4A physically associates with DDA1 (physical association). anti tag coimmunoprecipitation, epithelial cell, embryonic kidney cell line, PMID 21145461